A compound

Properties
* Formula: C17H12O2
* Exact mass: 248.0837
* Mol weight: 248.27

Reactions
* cis-4-(7-Hydroxtpyren-8-yl)-2-oxobut-3-enoate <=> this compound (R09202)

Pathways
* Polycyclic aromatic hydrocarbon degradation (map00624)
* Microbial metabolism in diverse environments (map01120)

This compound is 7,8-Dihydropyrene-8-carboxylate.
KEGG compound C18273
Also called: 1,2-Dihydropyrene-1-carboxylate

Cross-references
* PubChem: 103061455
* ChEBI: 81624
